SLC16A12-AS1 (Homo sapiens): relations recorded in Comparative Toxicogenomics Database

SLC16A12-AS1 is affected by triclosan [PMID 30510588].